Transcriptional regulation by small RNAs

Organism: Homo sapiens
Source: Reactome R-HSA-5578749; GO: regulation of miRNA-mediated gene silencing (GO:0060964)

Recent evidence indicates that small RNAs participate in transcriptional regulation in addition to post-transcriptional silencing. Components of the RNAi machinery (ARGONAUTE1 (AGO1, EIF2C1), AGO2 (EIF2C2), AGO3 (EIF2C3), AGO4 (EIF2C4), TNRC6A, and DICER) are observed associated with microRNAs (miRNAs) in both the cytosol and the nucleus (Robb et al. 2005, Weinmann et al. 2009, Doyle et al. 2013, Nishi et al. 2013, Gagnon et al. 2014). The AGO:miRNA complexes are imported into the nucleus by IMPORTIN-8 (IPO8, IMP8, RANBP8) and also by an unknown importin while associated with the nuclear shuttling protein TNRC6A (reviewed in Schraivogel and Meister 2014).
Within the nucleus, AGO2, TNRC6A, and DICER may associate in a complex (Gagnon et al. 2014). Nuclear AGO1 and AGO2 in complexes with small RNAs are observed to activate transcription (RNA activation, RNAa) or repress transcription (Transcriptional Gene Silencing, TGS) of genes that contain sequences matching the small RNAs (reviewed in Malecova and Morris 2010, Huang and Li 2012, Gagnon and Corey 2012, Huang and Li 2014, Salmanidis et al. 2014, Stroynowska-Czerwinska et al. 2014). TGS is associated with methylation of cytosine in DNA and methylation of histone H3 at lysine-9 and lysine-27 (Castanotto et al. 2005, Suzuki et al. 2005, Kim et al. 2006, Weinberg et al. 2006, Kim et al. 2008, reviewed in Malecova and Morris 2010, Li et al. 2014); RNAa is associated with methylation of histone H3 at lysine-4 (Huang et al. 2012, reviewed in Li et al. 2014). Small RNAs in the nucleus have also been shown to play roles in alternative splicing (Liu et al., 2012, Ameyar-Zazoua et al., 2012) and DNA damage repair (Wei et al., 2012; Francia et al., 2012). Nevertheless, elucidation of the detailed mechanisms of small RNA action requires further research.
PMID: 23150874, 22722852, 15643423, 19771207, 25131816, 24468964, 22053081, 22336708, 18852463, 16373483, 24680896, 22283730, 15963934, 16936726, 22961379, 22445173, 24384674, 23882114, 21948593, 24388755, 20373265

Parent pathway: Gene Silencing by RNA

Steps in order:

(1) Importin-8 binds AGO2:miRNA
Reaction: AGO2:miRNA + IPO8 → IPO8:AGO2:miRNA
Takes place in: cytosol
Importin-8 (IPO8, IMP8, RANBP8) binds AGO2:miRNA complexes in the cytosol and participates in the importation of AGO2:miRNA complexes into the nucleus (Weinmann et al. 2009, Wei et al. 2014). IPO8 is also required for recruitment of AGO2:miRNA complexes to many target mRNAs in the cytosol and their efficient silencing (Weinmann et al. 2009). Moreover, other Argonautes (AGO1, AGO3, AGO4) are also observed in the nucleus (Kim et al. 2008, Weinmann et al. 2009, Ahlenstiel et al. 2012, Gagnon et al. 2014) and may be imported by the same mechanism.
Where:
  AGO2:miRNA = complex of AGO2, miRNA
  IPO8:AGO2:miRNA = complex of AGO2:miRNA, IPO8
PMID: 22064859, 24596094, 19167051, 18852463, 24388755
Follows, from another pathway: Removal of miRNA passenger strand (in MicroRNA (miRNA) biogenesis)
Followed by: step 2

(2) Importin-8 imports AGO2:miRNA into the nucleus
Reaction: RAN:GTP [cytosol] + IPO8:AGO2:miRNA [cytosol] → AGO2:miRNA [nucleoplasm] + IPO8:RAN:GTP [nucleoplasm]
The AGO2:miRNA complex is formed in the cytosol (Ohrt et al 2008) and is imported into the nucleus via the nuclear pore in a complex with Importin-8 (IPO8, Imp8, RanBP8) (Weinmann et al. 2009, Wei et al. 2014). Once in the nucleus, Imp8 in complex with the cargo interacts with RAN:GTP, causing the dissociation of Imp8 from the complex with AGO2:miRNA (Gorlich et al. 1997). Other Argonautes are also observed in the nucleus (Robb et al. 2005, Weinmann et al. 2009, Doyle et al. 2013, Ahlenstiel et al. 2012, Gagnon et al. 2014) and may be imported by the same mechanism.
Where:
  RAN:GTP = complex of GTP, RAN
  IPO8:RAN:GTP = complex of IPO8, Ran-GTP
  Ran-GTP = complex of RAN, GTP
PMID: 18842624, 23150874, 15643423, 22064859, 24596094, 19167051, 23882114, 9214382, 24388755
Followed by: step 5

(3) TNRC6A binds AGO2:miRNA
Reaction: TNRC6A + AGO2:miRNA → TNRC6A:AGO2:miRNA
Takes place in: cytosol
TNRC6A (GW182) is a major component of miRISC and processing bodies (P bodies or GW bodies) where transcripts are degraded (Eystathioy et al. 2003). GW182 posesses several glycine-tryptophan (GW) repeats that enable interactions with Argonaute proteins (Eulalio et al. 2009, Takimoto et al. 2009). Humans express three paralogs (TNRC6A, TNRC6B, and TNRC6C) which can each silence expression of mRNAs to which they are bound (Lazzaretti et al. 2009). In the cytosol TNRC6A binds AGO2:miRNA via three GW-repeat motifs (Landthaler et al. 2008, Takimoto et al. 2009, Nishi et al. 2013).
Where:
  TNRC6A:AGO2:miRNA = complex of TNRC6A, AGO2:miRNA
PMID: 23150874, 18978028, 13130130, 19383769, 19398495, 19383768
Follows, from another pathway: Removal of miRNA passenger strand (in MicroRNA (miRNA) biogenesis)
Followed by: step 4

(4) TNRC6A:AGO2:miRNA is transported into the nucleus
Reaction: TNRC6A:AGO2:miRNA [cytosol] → TNRC6A:AGO2:miRNA [nucleoplasm]
TNRC6A (GW182) possesses both a nuclear localization signal (NLS) and a nuclear export signal (NES) that enable it to shuttle between the cytoplasm and the nucleus (Nishi et al. 2013). Thus the TNRC6A:AGO2:miRNA complex is transported into the nucleus by an unknown importation mechanism (Nishi et al. 2013). (TNRC6A is exported by Exportin 1.) The interaction between AGO2 and TNRC6A affects gene silencing activity in the nucleus (Nishi et al. 2013).
PMID: 23150874

(5) AGO1,2:small RNA complexes interact with chromatin
Reaction: AGO1,2:miRNA + RNA Polymerase II holoenzyme complex (unphosphorylated) + Chromatin → AGO1,2:miRNA:chromatin:RNA pol II
Takes place in: nucleoplasm
Complexes containing small RNAs and AGO1 or AGO2 are observed within the nucleus and at the inner nuclear envelope, respectively, associated with the actin cytoskeleton (Ahlenstiel et al. 2012, Huang et al. 2013). Argonaute:miRNA complexes associate with genomic regions possessing sequences that match the miRNA, possibly via RNA transcripts tethered to chromatin (Li et al. 2006, Weinber et al. 2006, Kim et al. 2008, Younger and Corey 2011). AGO2:miRNA appears to be in complexes containing DICER and TNRC6A (Gagnon et al. 2014) and AGO1 has been shown to associate with RNA polymerase II, TARBP2, and EZH2 at transcriptionally silenced promoters (Kim et al. 2006, Huang et al. 2013). AGO1 also associates with RNA polymerase II at active promoters (Huang et al. 2013). Other AGO:miRNA complexes may form similar complexes.
Association of AGO:miRNA complexes with genes may cause transcriptional activation (Li et al. 2006), transcriptional repression (Kim et al. 2008, Younger and Corey 2011), alternative splicing (Ameyar-Zazoua et al. 2012), or DNA repair (Francia et al. 2012, Wei et al. 2012). The determinants for transcriptional activation and repression are not known. Transcriptional effects are mediated through changes in histone methylation, especially methylation of histone H3 at lysine-4, lysine-9, and lysine-27 (Li et al. 2006, Kim et al. 2006, Kim et al. 2008, Younger and Corey 2011).
Where:
  AGO1,2:miRNA = any of AGO2:miRNA, AGO1:miRNA
  AGO1:miRNA = complex of AGO1, miRNA
  RNA Polymerase II holoenzyme complex (unphosphorylated) = complex of POLR2J, POLR2G, POLR2H, POLR2E, POLR2L, POLR2B, POLR2K, POLR2I, POLR2D, POLR2A, POLR2C, POLR2F
  Chromatin = complex of Nucleosome (Deacetylated), DNA
  Nucleosome (Deacetylated) = complex of 2 HIST1H4 (H4C1), 2 Histone H2B, 2 Histone H2A, 2 Histone H3
  Histone H2B = any of HIST1H2BK, HIST3H2BB, HIST1H2BA (H2BC1), HIST1H2BC (H2BC4), HIST1H2BD (H2BC5), HIST1H2BL, HIST1H2BN, HIST1H2BM, HIST1H2BB (H2BC3), HIST1H2BH (H2BC9), HIST1H2BO, HIST2H2BE, HIST1H2BJ, H2BFS (H2BC12L)
  Histone H2A = any of Histone H2A-Bbd (H2AB1), HIST1H2AB (H2AC4), HIST1H2AJ, HIST1H2AD (H2AC7), HIST1H2AC (H2AC6), HIST2H2AA3, HIST2H2AC, H2AFJ (H2AJ), H2AFV (H2AZ2), H2AFX (H2AX)
  Histone H3 = any of HIST1H3A (H3C1), HIST2H3A (H3C15), H3F3A (H3-3A)
  AGO1,2:miRNA:chromatin:RNA pol II = complex of AGO1,2:miRNA, RNA Polymerase II holoenzyme complex (unphosphorylated), Chromatin
PMID: 22722852, 22064859, 18852463, 24086155, 16373483, 17085592, 16936726, 22961379, 22445173, 21427083, 21589992, 25313066, 24388755

Genes (45): AGO1, AGO2, H2AB1, H2AC14, H2AC18, H2AC20, H2AC4, H2AC6, H2AC7, H2AJ, H2AX, H2AZ2, H2BC1, H2BC11, H2BC12, H2BC12L, H2BC13, H2BC14, H2BC15, H2BC17, H2BC21, H2BC26, H2BC3, H2BC4, H2BC5, H2BC9, H3-3A, H3C1, H3C15, H4C1, IPO8, POLR2A, POLR2B, POLR2C, POLR2D, POLR2E, POLR2F, POLR2G, POLR2H, POLR2I, POLR2J, POLR2K, POLR2L, RAN, TNRC6A